Biosynthesis of leinamycin in Streptomyces atroolivaceus

Organism: Streptomyces atroolivaceus (NCBI taxon 66869)
Biosynthetic class: NRPS, Type I (thioesterases LnmJ; release by macrolactamization); PKS, Type I
Locus: AF484556.1. Evidence linking the locus to the compound: Knock-out studies; Enzymatic assays
Annotation: completeness complete, quality questionable.

Compounds
- leinamycin: C22H26N2O6S3, 510.0953 Da; SMILES C[C@@H]1C2=NC(=CS2)/C=C\C=C\C(=O)[C@@H](/C=C(/CC[C@@]3(CC(=O)N1)[C@@](C(=O)SS3=O)(C)O)\C)O; bioactivity: antibacterial, cytotoxic, inhibitor; database ids pubchem:9849230

Genes, in cluster order
- AAN85479.1 (289 aa, + strand): putative antibiotic resistance protein. predicted role: biosynthetic, additional; domains APH
- AAN85480.1 (502 aa, + strand): putative FAD-dependent oxygenase. predicted role: biosynthetic, additional
- AAN85481.1 (1237 aa, + strand): subtilisin-like secreted protease. predicted role: biosynthetic, additional; domains Peptidase_S8
- AAN85482.1 (262 aa, + strand): hypothetical protein
- AAN85483.1 (401 aa, + strand): putative NADH dehydrogenase II. predicted role: biosynthetic, additional; domains Pyr_redox_2
- AAN85484.1 (306 aa, + strand): RNA polymerase ECF-type sigma factor. predicted role: regulatory
- AAN85485.1 (327 aa, + strand): putative macrolide 2'-phosphotransferase. predicted role: biosynthetic, additional; domains APH
- AAN85486.1 (198 aa, - strand): putative tetR-family transcriptional regulator
- AAN85487.1 (538 aa, + strand): antibiotic efflux protein. predicted role: transport
- AAN85488.1 (300 aa, + strand): putative hydroxylase. predicted role: other
- AAN85489.1 (197 aa, - strand): putative cyanamide hydratase
- AAN85490.1 (353 aa, + strand): histidinol-phosphate aminotransferase. predicted role: biosynthetic, additional; domain order Aminotran_1_2
- AAN85491.1 (774 aa, + strand): putative transcriptional regulator. predicted role: regulatory
- AAN85492.1 (72 aa, + strand): MbtH-like protein. predicted role: biosynthetic, additional
- AAN85493.1 (1105 aa, + strand): nonribosomal peptide synthetase. predicted role: biosynthetic; domain order Condensation_LCL - AMP-binding - PCP
- AAN85494.1 (330 aa, + strand): putative regulatory protein. predicted role: biosynthetic, additional; domain order TauD
- AAN85495.1 (335 aa, + strand): putative regulatory protein. predicted role: biosynthetic, additional; domain order TauD
- AAN85496.1 (313 aa, + strand): hypothetical protein
- AAN85497.1 (341 aa, + strand): putative fatty acid desaturase
- AAN85498.1 (433 aa, + strand): diaminopimelase decarboxylase. predicted role: biosynthetic, additional; domains Orn_Arg_deC_N, Orn_DAP_Arg_deC
- AAN85499.1 (794 aa, - strand): putative peptidase
- AAN85500.1 (432 aa, - strand): antibiotic transport protein. predicted role: transport
- AAN85501.1 (1134 aa, - strand): nonribosomal peptide synthetase. predicted role: biosynthetic; domain order Condensation_LCL - AMP-binding - PCP
- AAN85502.1 (276 aa, - strand): conserved hypothetical protein
- AAN85503.1 (549 aa, + strand): nonribosomal peptide synthetase. predicted role: biosynthetic, additional; domain order Condensation_LCL - PCP
- AAN85504.1 (235 aa, + strand): thioesterase. predicted role: biosynthetic, additional; domain order Thioesterase
- AAN85505.1 (276 aa, + strand): short-chain dehydrogenase/reductase. predicted role: biosynthetic, additional; domain order PKS_KR
- AAN85506.1 (920 aa, + strand): nonribosomal peptide synthetase. predicted role: biosynthetic, additional; domain order AMP-binding - PCP
- AAN85507.1 (195 aa, + strand): putative N-carbomoyl-sarcosine amidase. predicted role: biosynthetic, additional
- AAN85508.1 (343 aa, + strand): hydrogenase expression/formation protein
- AAN85509.1 (791 aa, + strand): hydrogenase maturation protein
- AAN85510.1 (447 aa, + strand): serine hydroxymethyltransferase
- AAN85511.1 (238 aa, + strand): putative glutamine amidotransferase
- AAN85512.1 (1745 aa, + strand): nonribosomal peptide synthetase. predicted role: biosynthetic; domain order CAL_domain - PP-binding - Condensation_LCL - AMP-binding - PCP
- AAN85513.1 (462 aa, + strand): nonribosomal peptide synthetase. predicted role: biosynthetic, additional; domain order Condensation_LCL
- LnmA (AAN85514.1; 399 aa, + strand): cytochrome P450 hydroxylase. role: tailoring (shown by knock-out); domains p450
- LnmB (AAN85515.1; 78 aa, + strand): ferredoxin. role: tailoring
- LnmC (AAN85516.1; 115 aa, + strand): hypothetical protein
- LnmD (AAN85517.1; 438 aa, + strand): putative hydrolase/decarboxylase. predicted role: biosynthetic, additional; domains PF00561, Abhydrolase_6
- LnmE (AAN85518.1; 307 aa, + strand): hypothetical protein
- LnmF (AAN85519.1; 265 aa, + strand): putative enoyl-CoA hydratase. role: scaffold biosynthesis; domain order ECH
- LnmG (AAN85520.1; 795 aa, + strand): trans-acting acyltransferase/oxidoreductase. role: scaffold biosynthesis (shown by knock-out; activity assay); domain order PKS_AT
- LnmH (AAN85521.1; 274 aa, + strand): hypothetical protein
- LnmI (AAN85522.1; 4437 aa, + strand): hybrid nonribosomal peptide synthetase / polyketide synthase. role: scaffold biosynthesis (shown by knock-out; activity assay); domain order Heterocyclization - Heterocyclization - AMP-binding - PCP - PKS_KS(Trans-AT-KS) - PKS_PP - PKS_KS(Trans-AT-KS) - Trans-AT_docking - PKS_KR - ACP - PKS_KS(Trans-AT-KS)
- LnmJ (AAN85523.1; 7349 aa, + strand): polyketide synthase. role: scaffold biosynthesis (shown by knock-out); domain order PKS_DH2 - ACP - PKS_KR - PKS_KS(Trans-AT-KS) - Trans-AT_docking - ACP - PKS_KS(Trans-AT-KS) - Trans-AT_docking - PKS_DH2 - PKS_KR - PKS_PP - cMT - PKS_PP - PKS_KS(Trans-AT-KS) - Trans-AT_docking - PKS_DH2 - PKS_KR - ACP - PKS_KS(Trans-AT-KS) - PKS_DHt - PKS_PP - PKS_PP - LPG_synthase_C - Beta_elim_lyase
- LnmK (AAN85524.1; 319 aa, + strand): acyltransferase/decarboxylase. role: scaffold biosynthesis (shown by knock-out; activity assay)
- LnmL (AAN85525.1; 86 aa, + strand): acyl carrier protein type II. role: scaffold biosynthesis (shown by knock-out; activity assay); domain order PP-binding
- LnmM (AAN85526.1; 416 aa, + strand): HMG-CoA synthase. role: scaffold biosynthesis (shown by knock-out)
- LnmN (AAN85527.1; 267 aa, + strand): thioesterase type II. role: scaffold biosynthesis; domain order Thioesterase
- LnmO (AAN85528.1; 227 aa, + strand): putative transcriptional activator. role: regulation (shown by knock-out)
- LnmP (AAN85529.1; 82 aa, + strand): peptidyl carrier protein type II. role: scaffold biosynthesis (shown by knock-out; activity assay); domain order PP-binding
- LnmQ (AAN85530.1; 516 aa, + strand): nonribosomal peptide synthetase, discrete adenylation domain. role: scaffold biosynthesis (shown by knock-out; activity assay); domain order AMP-binding
- LnmR (AAN85531.1; 575 aa, - strand): ABC transporter component, ATP hydrolase. role: transport
- LnmS (AAN85532.1; 287 aa, - strand): ABC transporter component, membrane spanning protein. role: transport
- LnmT (AAN85533.1; 321 aa, - strand): ABC transporter component, membrane spanning protein. role: transport
- LnmU (AAN85534.1; 513 aa, - strand): ABC transporter component, periplasmic oligopeptide binding protein. role: transport
- LnmV (AAN85535.1; 120 aa, - strand): hypothetical protein
- LnmW (AAN85536.1; 516 aa, - strand): 4-coumarate:CoA ligase. predicted role: biosynthetic, additional; domain order AMP-binding
- LnmX (AAN85537.1; 243 aa, - strand): conserved hypothetical protein. predicted role: biosynthetic, additional; domains PIG-L
- LnmY (AAN85538.1; 474 aa, - strand): antibiotic efflux protein. role: transport
- LnmZ (AAN85539.1; 400 aa, - strand): cytochrome P450 hydroxylase. role: tailoring; domains p450
- LnmZ_ (AAN85540.1; 134 aa, + strand): hypothetical protein
- AAN85541.1 (216 aa, - strand): conserved hypothetical protein
- AAN85542.1 (272 aa, - strand): thioesterase. predicted role: biosynthetic, additional; domain order Thioesterase
- AAN85543.1 (345 aa, + strand): conserved hypothetical protein. predicted role: biosynthetic, additional; domains PIG-L
- AAN85544.1 (236 aa, - strand): putative tetR-family transcriptional regulartory. predicted role: regulatory
- AAN85545.1 (539 aa, + strand): antibiotic resistance protein. predicted role: transport
- AAN85546.1 (322 aa, + strand): putative hydrolase/lactonase
- AAN85547.1 (551 aa, - strand): ABC transporter. predicted role: transport
- AAN85548.1 (469 aa, - strand): adenosylhomocysteinase. predicted role: biosynthetic, additional; domains 2-Hacid_dh_C
- AAN85549.1 (303 aa, - strand): 5,10-methylenetetrahydrofolate reductase

Assembly line
Module 0 on LnmQ, LnmP (NRPS type1): adenylation selecting D-alanine [Activity assay]
Module 1 on LnmI (NRPS type1): condensation (DCL) - adenylation selecting cysteine [Activity assay] - oxidase
Module 2 on LnmI (PKS trans at): ketosynthase - ketoreductase - ACP
Module 3 on LnmI, LnmJ (PKS trans at): ketosynthase - dehydratase - ketoreductase - ACP
Module 4 on LnmJ (PKS trans at): ketosynthase - ACP
Module 5 on LnmJ (PKS trans at): ketosynthase - dehydratase - ketoreductase - methyltransferase - ACP - ACP
Module 6 on LnmJ (PKS trans at): ketosynthase - dehydratase - ketoreductase - ACP
Module 7 on LnmJ (PKS trans at): ketosynthase - ACP - ACP

References: PMID 12446651, PMID 12598647, PMID 15112993, PMID 17502372, PMID 21192727